cholest-5-en-3 beta,7 alpha-diol
Mus musculus, Comparative Toxicogenomics Database, MeSH C011724

Effects on cell and tissue processes:
- [Anticholesteremic Agents affects regulation of bile acid biosynthetic process] which results in increased abundance of cholest-5-en-3 beta,7 alpha-diol, in Liver (PMID 28275691)
